Terazosin Predicted Metabolism Pathway (SMP0174730, PW176408)

Organism: Homo sapiens
Category: Metabolic

Description
Metabolites of Terazosin are predicted with biotransformer.

Proteins
Cytochrome P450 3A4 (CYP3A4, P08684)

Compounds and other labels in the diagram
Liver; Terazosin

References
PMID 35536252, PMID 11181494, PMID 3460094, PMID 3267210